Pathway figure: The proposed mechanism for the indirect pathway of allorecognition in the T cell areas of the spleen and LNs
Paper: Novel Targeting to XCR1+ Dendritic Cells Using Allogeneic T Cells for Polytopical Antibody Responses in the Lymph Nodes. Yusuke Kitazawa, et al. Front Immunol. 2019;10:1195. PMC6548820, F10
Candidate Homo sapiens genes, from OCR of the figure and alias matching: DST, XCR1, TH

Caption: The proposed mechanism for the indirect pathway of allorecognition in the T cell areas of the spleen and LNs. Numbers in red (1, 2, 4, 6, 7, 9, 11, 12) are confirmed findings and those in blue (3, 5, 8, 10) are suggestions. 1. Migration of injected donor T cells to the T cell areas. Pertussis toxin (PTX) inhibits this process. 2. Clustering of donor T cells with recipient DCs. 3. Secretion of NK-recruiting chemokines by recipient DCs. 4. Recruitment of NK cells to the T cell areas. Anti-asialo GM1 antibody (Ab) inhibits this process. 5. Killing of donor T cells by NK cells. 6. Fragmentation of T cells in the T cell area. 7. Phagocytosis of donor T cell fragments by XCR1+ DCs, which was associated with upregulation of CD40 in these cells. 8. Transfer of captured antigenic information by XCR1+ DCs to resident XCR1− DCs in the T cell areas. 9. Cluster formation of both XCR1+CD103+ and XCR1−CD103+ DCs in the T cell area. 10. Presentation of donor MHCI peptides to CD4+ T cells. 11. Proliferative response of CD4+ T cells in the cluster (). 12. Antibody-forming cell response with production and secretion of donor-specific transfusion (DST) antibodies (). Blue cells and green cells are donor and recipient cells, respectively. Red nuclei indicate proliferating cells. AFC, antibody-forming cell; Th, CD4+ T cell.
